Reaction: Phosphatidylethanolamine(14:0/18:3(6Z,9Z,12Z)) (MNXM1093841) + CoA (MNXM727276) = (6Z,9Z,12Z)-octadecatrienoyl-CoA (MNXM1104071) + 1-tetradecanoyl-sn-glycero-3-phosphoethanolamine (MNXM1369092)
Not balanced or not checked.
Compounds:
- Phosphatidylethanolamine(14:0/18:3(6Z,9Z,12Z)) (MNXM1093841; biggM:pe140183n6)
- CoA (MNXM727276; chebi:57287), C21H32N7O16P3S, charge -4, SMILES CC(C)(COP(=O)([O-])OP(=O)([O-])OC[C@H]1O[C@@H](N2C=NC3=C2N=CN=C3N)[C@H](O)[C@@H]1OP(=O)([O-])[O-])[C@@H](O)C(=O)NCCC(=O)NCCS
- (6Z,9Z,12Z)-octadecatrienoyl-CoA (MNXM1104071; chebi:57363), C39H60N7O17P3S, charge -4, SMILES CCCCC/C=C\C/C=C\C/C=C\CCCCC(=O)SCCNC(=O)CCNC(=O)[C@H](O)C(C)(C)COP(=O)([O-])OP(=O)([O-])OC[C@H]1O[C@@H](N2C=NC3=C2N=CN=C3N)[C@H](O)[C@@H]1OP(=O)([O-])[O-]
- 1-tetradecanoyl-sn-glycero-3-phosphoethanolamine (MNXM1369092; chebi:84299), C19H40NO7P, charge 0, SMILES CCCCCCCCCCCCCC(=O)OC[C@@H](O)COP(=O)([O-])OCC[NH3+]

The same reaction in each source database:
- BiGG: Coenzyme A + Phosphatidylethanolamine(14:0/18:3(6Z,9Z,12Z)) = Gamma-linolenoyl-CoA + 1-Acyl-sn-glycero-3-phosphoethanolamine (n-C14:0)

Names: 2-lysophosphatidylethanolamine O-acyl transferase (14:0/18:3(6Z,9Z,12Z))

Source identifiers: BiGG LPEAT_MYRS_GLNA_sn2_c
MetaNetX MNXR159397
